beta-amyrin,[reduced NADPH---hemoprotein reductase]:oxygen oxidoreductase (24-hydroxylating)
KEGG reaction R09604

Equation
beta-Amyrin + [Reduced NADPH---hemoprotein reductase] + Oxygen <=> 24-Hydroxy-beta-amyrin + [Oxidized NADPH---hemoprotein reductase] + H2O

Compounds
H2O (C00001, H2O)
Oxygen (C00007, O2)
[Reduced NADPH---hemoprotein reductase] (C03024)
[Oxidized NADPH---hemoprotein reductase] (C03161)
beta-Amyrin (C08616, C30H50O)
24-Hydroxy-beta-amyrin (C19732, C30H50O2)

Substrate-product pairs
beta-Amyrin / 24-Hydroxy-beta-amyrin (RC00257)

Pathways
Sesquiterpenoid and triterpenoid biosynthesis (map00909)
Biosynthesis of secondary metabolites (map01110)

Enzymes
1.14.99.44 diapolycopene oxygenase (EC 1.14.14.134)

Orthologs
beta-amyrin 24-hydroxylase (CYP93E1, K15814)

Comment
CYP93E1

Cross-references
RHEA: 30994
